An enzyme

[Reaction]
- a 1-linoleoyl-2-acyl-[glycerolipid] + 2 reduced ferredoxin [iron-sulfur] cluster + O2 + 2 H+ = a 1-gamma-linolenoyl-2-acyl-[glycerolipid] + 2 oxidized ferredoxin [iron-sulfur] cluster + 2 H2O

[Reactions in KEGG]
- Linoleate + 2 Reduced ferredoxin + Oxygen + 2 H+ <=> (6Z,9Z,12Z)-Octadecatrienoic acid + 2 Oxidized ferredoxin + 2 H2O (R07063)

[Substrates]
- 1-linoleoyl-2-acyl-[glycerolipid]; reduced ferredoxin [iron-sulfur] cluster; O2; H+

[Products]
- 1-gamma-linolenoyl-2-acyl-[glycerolipid]; oxidized ferredoxin [iron-sulfur] cluster; H2O

The enzyme described above: sn-1 linoleoyl-lipid 6-desaturase
EC 1.14.19.46
Class: Oxidoreductases > Acting on paired donors, with incorporation or reduction of molecular oxygen > With oxidation of a pair of donors resulting in the reduction of O2 to two molecules of water
Systematic name: 1-linoleoyl-2-acyl-[glycerolipid],ferredoxin:oxygen oxidoreductase (6,7-cis-dehydrogenating)
Also called: desD (gene name)

[Comment]
- The enzyme, characterized from cyanobacteria, introduces a cis double bond at carbon 6 of linoleoyl groups (18:2) attached to the sn-1 position of glycerolipids. The enzyme is a front-end desaturase, introducing the new double bond between a pre-existing double bond and the carboxyl-end of the fatty acid. It is nonspecific with respect to the polar head group of the glycerolipid.

[Orthologs]
- sn-1 linoleoyl-lipid 6-desaturase (desD, K00508)

[History]
- EC 1.14.19.46 created 2015

[References]
- Higashi S and Murata N. An in Vivo Study of Substrate Specificities of Acyl-Lipid Desaturases and Acyltransferases in Lipid Synthesis in Synechocystis PCC6803. Plant Physiol 102:1275-1278 (1993) PMID:12231903
- Reddy AS and Thomas TL. Expression of a cyanobacterial delta 6-desaturase gene results in gamma-linolenic acid production in transgenic plants. Nat Biotechnol 14:639-42 (1996) PMID:9630958
- Kurdrid P et al. Functional expression of Spirulina-Delta6 desaturase gene in yeast, Saccharomyces cerevisiae. Mol Biol Rep 32:215-26 (2005) PMID:16328883
